TTLL12 (tubulin tyrosine ligase-like family, member 12)
Signalling relations curated in SPIKE. Organism: Homo sapiens.

Interacts with: IKBKE (Y2H) [PMID 17145710, 17353931]; HLA-B (Y2H) [PMID 17145710, 17353931]